Cyanidin-3-(p-coumaroyl)-rutinoside-5-glucoside <=> Peonidin-3-(p-coumaroyl)-rutinoside-5-glucoside
KEGG reaction R07901

Equation
Cyanidin-3-(p-coumaroyl)-rutinoside-5-glucoside <=> Peonidin-3-(p-coumaroyl)-rutinoside-5-glucoside

Compounds
* Cyanidin-3-(p-coumaroyl)-rutinoside-5-glucoside (C16292, C42H47O22)
* Peonidin-3-(p-coumaroyl)-rutinoside-5-glucoside (C16293, C43H49O22)

Substrate-product pairs
* Cyanidin-3-(p-coumaroyl)-rutinoside-5-glucoside / Peonidin-3-(p-coumaroyl)-rutinoside-5-glucoside (RC00392)

Pathways
* Anthocyanin biosynthesis (map00942)

Enzymes
* (EC 2.1.1.-)

Comment
* anthocyanin 3'-methyltransferase
